Automatic matches of the figure's words to Homo sapiens gene names (unchecked): LDHA, PFKFB3, F2, MPO, TLR4, VCAM1, ICAM1, FOXO1
Automatic matches of the figure's words to Mus musculus gene names (unchecked): Ldha, Pfkfb3, F2, pk, Hk, Mpo, H20, Tlr4, Foxo1

Caption: Neutrophils and NETs induce a pro‐inflammatory and pro‐angiogenic endothelial cell phenotype via activation of NF‐κB signalling. (A) NETs stimulate pro‐inflammatory and pro‐angiogenic responses in human endothelial cells via MPO/H2O2‐mediated NF‐κB activation. Moreover, NETs activate several neutrophil functions, such as exocytosis, ROS production, and NET formation, which may be related to the phosphorylation of Akt, ERK1/2 and p38. In addition to the impacts on neutrophils, NETs induce an “M1‐like” macrophage phenotype characterized by releasing inflammatory cytokines, such as IL‐8. Moreover, the concentration of IL‐8 is found to be strongly linked with NET formation via MAPK pathway activation. LL‐37, an antibacterial protein externalized on NETs, can suppress macrophage pyroptosis and then inhibit the release of pro‐inflammatory cytokines. (B) NF‐κB signalling enhances endothelial cell pro‐inflammatory and pro‐angiogenic responses via up‐regulation of ICAM‐1, VCAM‐1, PECAM‐1, and increased secretion of IL‐6, IL‐8, and VEGF‐A. Additionally, many pro‐angiogenic factors, such as VEGF, PDGE and FGF, are released during the process. These factors increase expression levels of glycolytic enzymes and transporters via up‐regulation of MYC and HIF‐1α and down‐regulation of FOXO1. (C) During inflammatory and angiogenic responses, proliferated endothelial cells show a higher rate of glycolysis than quiescent ones due to the up‐regulation of glycolytic enzymes and transporters, such as GLUT1, PFKFB3, HK, PK and LDH‐A. Notably, PFKFB3 and glycolytic product lactate promote NF‐κB‐driven vascular inflammation. F1,6BP, fructose‐1,6‐biphosphate; F2,6BP, fructose‐2,6‐biphosphate; F6P, fructose‐6‐phosphate; FGF, fibroblast growth factor; G6P, glucose‐6‐phosphate; GLUT1, glucose transporter 1; HIF‐1α, hypoxia‐inducible factor‐1α; HK, hexokinase; ICAM‐1, intercellular adhesion molecule‐1; LDH‐A, lactate dehydrogenase‐A; MAPK, mitogen‐activated protein kinase; NF‐κB, nuclear factor‐κB; NOX2, NADPH oxidase 2; OXPHOS, oxidative phosphorylation; PDGF, platelet‐derived growth factor; PECAM‐1, platelet endothelial cell adhesion molecule‐1; PEP, phosphoenolpyruvate; PFK‐1, phosphofructokinase‐1; PFKFB3, fructose‐2,6‐bisphosphatase‐3; PK, pyruvate kinase; VCAM‐1, vascular cell adhesion molecule‐1; VEGF, vascular endothelial growth factor
Paper: Neutrophil, neutrophil extracellular traps and endothelial cell dysfunction in sepsis. Hao Zhang, et al. Clin Transl Med. 2023 Jan;13(1):e1170. PMC9832433, F2
Pathway figure: Neutrophil, neutrophil extracellular traps and endothelial cell dysfunction in sepsis
